Regulator: ZNF165
Type: protein
Organism: Homo sapiens
Identifier: P49910
Protein name: Zinc finger protein 165

Targets:
ZNF165 represses the expression of PMEPA1 by transcriptional regulation. PMID 26567849
ZNF165 represses the expression of SMAD7 by transcriptional regulation. PMID 26567849
ZNF165 represses the expression of SMURF2 by transcriptional regulation. PMID 26567849